Organism: Rattus norvegicus
Source: PhosphoSitePlus regulatory sites

Modified sites with a known effect (2):
- S378 phosphorylation: LATLKRAsFAKSVIG | domain Pkinase | function: enzymatic activity, induced | PMID 12374799
- S382 phosphorylation: KRASFAKsVIGTPEF | domain Pkinase | function: enzymatic activity, induced | PMID 12374799

Protein: Wnk1 (WNK lysine deficient protein kinase 1)
Protein type: EC 2.7.11.1; KINASE; Kinase, protein; Protein kinase, Other; Protein kinase, Ser/Thr (non-receptor)
UniProt: Q9JIH7
